# cis-Prenyl-tRNA <=> cis-Zeatin riboside monophosphate
KEGG reaction R08078

Equation:
cis-Prenyl-tRNA <=> cis-Zeatin riboside monophosphate

Compounds:
* cis-Zeatin riboside monophosphate (C16441, C15H22N5O8P)
* cis-Prenyl-tRNA (C16467, C15H22N5O8P(C5H8O6PR)n(C5H8O6PR)n)

Substrate-product pairs:
* cis-Zeatin riboside monophosphate / cis-Prenyl-tRNA (RC02364)

Pathways:
* Zeatin biosynthesis (map00908)
* Metabolic pathways (map01100)
* Biosynthesis of secondary metabolites (map01110)
